The Lead Resistance Fusion Protein (PbrBC) Family (TC 9.B.105)
============================================================

Transporter Classification Database family. Class 9: Incompletely Characterized Transport Systems; subclass 9.B: Putative transport proteins. Superfamily: Phospholipid Transporter/Phosphatase (PL-TP) Superfamily.

Proteome and transcriptome analysis, combined with mutagenesis, were used to better understand the response of Ralstonia (Cupriavidus) metallidurans CH34 to Pb2+ (Taghavi et al., 2009). Structural Pb2+-resistance genes of the pMOL30-encoded pbrUTRABCD operon form the major line of defense to Pb2+ (Taghavi et al., 2009). The expression of the pbrR(2) cadA pbrC(2) operon of the CMGI-1 region and the chromosomal zntA gene were clearly induced in the presence of Pb2+. After inactivation of the pbrA, pbrB or pbrD gene, expression of the pbrR(2) cadA pbrC(2) operon went up considerably. This points towards synergistic interactions between pbrUTRABCD and pbrR(2) cadA pbrC(2) to maintain a low intracellular Pb2+concentration, where pbrR(2) cadA pbrC(2) gene functions can complement and compensate for mutations in the pbrA and pbrD genes. This role of zntA and cadA to complement the loss of pbrA was further confirmed by mutation analysis (Taghavi et al., 2009). The pbrB::Tn(Km2) mutation resulted in the most significant decrease of Pb2+resistance, indicating that Pb2+ sequestration, avoiding re-entry of this toxic metal ion, forms a critical step in pbr-encoded Pb2+resistance.

Residues 1-190 ( TMSs 1-6) in PbrB/C code for a PAP2-type protein in a family of phosphatases and haloperoxidases. These homologues are found only in bacteria and may be integral membrane phospholipid phosphatases. The C-terminal residues (residues 200-340; TMSs 7-10) may code for a signal peptidase II (pfam01252). In fact, several member of this family are annotated as lipoprotein signal peptidases, suggesting that these integral membrane proteins may be proteases. Other members (see subfamilies 4 - 6; subfamilies 5 and 6 were formerly subfamilies 9.B.196.1 and 2, respectively) appear to belong to the Phosphodiester PA Phosphatase (PAP2) Superfamily (Sigal et al. 2005).

The PAP2 superfamily consists of numerous integral membrane proteins, annotated in Pfam and NCBI as phosphodiesterases. Phosphatidylcholine (PC) hydrolysis generates two second messengers: phosphatidic acid (PA) and diacylglycerol (DAG). Phospholipase D (PLD) and phosphatidate phosphohydrolase (PAPase) are involved in their generation and therefore are key enzymes in signal transduction. Specific isoforms of these enzymes are activated by receptor occupancy in the brain. Phosphatidylinositol 4,5-bisphosphate-dependent PLD (PIP2-PLD) and N-ethylmaleimide-insensitive PAPase (PAP2) have been suggested to act in series to generate the biologically active lipids PA and DAG (Salvador et al. 2002).

PbrBC may be a phosphatase. While PbrA non-specifically exported Pb2+, Zn2+ and Cd2+, a specific increase in lead resistance is observed when PbrA and PbrB are coexpressed. Possibly Pb2+ is exported from the cytoplasm by PbrA and then sequestered as a phosphate salt with the inorganic phosphate produced by PbrB. Similar operons containing genes for heavy metal translocating ATPases and phosphatases can be found in many different bacterial species, suggesting that lead detoxification through active efflux and sequestration is a common lead-resistance mechanism (Hynninen et al. 2009).